Organism: Homo sapiens

Regulation collected from pathway and interaction resources:
CSNK2A1 (Casein kinase II subunit alpha) activates [this gene product] [HPRD, PhosphoSite, SIGNOR, iPTMnet, phosphoELM; PMID 17178712, 19130553]
MYC (Myc proto-oncogene protein) activates [this gene product] [SPIKE; PMID 17093053]
AR (Androgen receptor) regulates transcription of [this gene product] [HTRIdb; PMID 20610535]
ESR1 (Estrogen receptor) regulates transcription of [this gene product] [HTRIdb; PMID 18414489]
PRDM14 (PR domain zinc finger protein 14) regulates transcription of [this gene product] [HOCOMOCO, PAZAR, DoRothEA confidence C; PMID 20953172]
Phosphorylation at Thr244 by CSNK2A1 [HPRD, PhosphoSite, SIGNOR, phosphoELM; PMID 17178712, 19130553]
Binding partners, no direction known: KPNA1 [HINT, HuRI, IntAct; PMID 35271311, 21988832, 25416956, 32296183]; KPNA5 [HuRI, IntAct; PMID 25416956, 31515488, 32296183]; KPNA6 [HINT, HuRI, IntAct; PMID 35271311, 32296183]; SDCBP [HuRI, IntAct; PMID 25416956, 32296183]

Intercellular roles and location: intracellular, ligand

Target: ANP32B
Identifier: Q92688
Protein name: Acidic leucine-rich nuclear phosphoprotein 32 family member B